hypothetical protein (PA3353)

Organism: Pseudomonas aeruginosa PAO1
Location: Cytoplasmic
General function: oxidation-reduction process
Specific function: cyclic-di-GMP binding, FMN binding, oxidoreductase activity

Gene Ontology:
Function: cyclic-di-GMP binding; FMN binding; oxidoreductase activity
Process: oxidation-reduction process